# N-Acetyl-beta-D-glucosaminyl-1,3-beta-D-galactosyl-1,4-N-acetyl-D-glucosaminyl-R
KEGG compound C04890
Also called: N-Acetyl-beta-D-glucosaminyl-(1->3)-beta-D-galactosyl-(1->4)-N-acetyl-beta-D-glucosaminyl-R

Properties
  Formula: C22H37N2O16R

Reactions
  UDP-N-acetyl-alpha-D-glucosamine + beta-D-Galactosyl-(1->4)-N-acetyl-beta-D-glucosaminyl-R <=> UDP + N-Acetyl-beta-D-glucosaminyl-1,3-beta-D-galactosyl-1,4-N-acetyl-D-glucosaminyl-R (R02789, EC 2.4.1.149)

Comment
  Generic compound in reaction hierarchy

Cross-references
  PubChem: 7442
  ChEBI: 16059
